Candidate Homo sapiens genes, from OCR of the figure and alias matching: C2, C3, KEAP1, CAT, NLRP3

Caption: Short chain fatty acids (SCFAs) and antioxidant roles against CRC development. SCFA improves CRC through a reduction in oxidative stress, which enhances antioxidase release and attenuates inflammation. SCFA binding to its receptor, GPR43, and activates the Nrf2-Keap1 pathway. Keap1 dissociates from Nrf2, allowing Nrf2 to enter the nucleus and upregulate the transcription of antioxidant enzymes. This, in turn, reduces ROS concentrations to attenuate the onset of inflammation-induced CRC. On the right, butyrate is shown to enhance HDAC inhibitor activity, which reduces ROS production. Decreased ROS production leads to less activation of the NF-KB signaling pathway and NLRP3 inflammasome, again lessening the development of inflammation-induced CRC. Abbreviations: GPR43, G-coupled Receptor 43; Nrf2, nuclear erythroid factor 2; Keap1, Kelch-like ECH associated protein 1; GST, glutathione-S-transferase; SOD, superoxide dismutase; GPx, glutathione peroxidase; CAT, catalase; ROS, reactive oxygen species; CRC, colorectal cancer; HDACi, histone deacetylase inhibitors; NF-κB, nuclear factor kappa beta; NLRP3, NLR family pyrin domain containing 3
Paper: Antioxidant Role of Probiotics in Inflammation-Induced Colorectal Cancer. Sevag Hamamah, et al. Int J Mol Sci. 2024 Aug;25(16). PMC11354872, F2
Pathway figure: Short chain fatty acids (SCFAs) and antioxidant roles against CRC development
